MNXR170695: reaction in the MetaNetX namespace

Reaction: reduced [NADPH--hemoprotein reductase] + ent-isokauren-2beta-ol + O2 = oxidized [NADPH--hemoprotein reductase] + ent-isokaurene-2beta,3beta-diol + H2O
Not balanced or not checked.

The same reaction in each source database:
- Rhea 56340: ent-isokauren-2beta-ol + reduced [NADPH--hemoprotein reductase] + O2 = ent-isokaurene-2beta,3beta-diol + oxidized [NADPH--hemoprotein reductase] + H2O + H(+)
